Proposed schema of the pathways underlying renal protection conferred by xenon (Xe) preconditioning
Xenon Protects Against Septic Acute Kidney Injury via miR-21 Target Signaling Pathway*. Ping Jia, et al. Crit Care Med. 2015 Jul;43(7):e250-e259. PMC4467582, F7

Proposed schema of the pathways underlying renal protection conferred by xenon (Xe) preconditioning. Xenon preconditioning upregulates miR-21 expression, which downregulates its proapoptotic target effector phosphatase and tensin homolog deleted on chromosome 10 (PTEN), resulting in activation of protein kinase B (Akt) and B-cell lymphoma (Bcl)-2, inactivation of caspase-3, subsequently reducing apoptosis. In addition, miR-21 downregulates its proinflammatory effector programmed cell death protein 4 (PDCD4), resulting in a reduction of nuclear factor (NF)-κB activity, and a decrease of inflammatory cytokines production, tumor necrosis factor (TNF)-α, and interleukin (IL)-6, an increase of anti-inflammatory factor IL-10, subsequently inhibiting inflammation. Meanwhile, anti-inflammation contributes to antiapoptosis.

Text mining of the figure suggests these Homo sapiens genes: PDCD4, PTEN, TNF
Text mining of the figure suggests these Mus musculus genes: Pdcd4, Pten, Tnf
